Pathway figure: Simplified metabolic scheme showing the two strategies for increased NADPH availability in connection to the 3HB production pathway
Paper: Increasing the production of (R)-3-hydroxybutyrate in recombinant Escherichia coli by improved cofactor supply. Mariel Perez-Zabaleta, et al. Microb Cell Fact. 2016;15:91. PMC4888404, F1

Caption: Simplified metabolic scheme showing the two strategies for increased NADPH availability in connection to the 3HB production pathway. The first strategy involves reducing the NADPH expenditure of the cell by providing glutamate as a second nitrogen source to ammonia, allowing a major NADPH sink to be bypassed. The second strategy involves overexpression of glucose-6-phosphate dehydrogenase (zwf) to redirect some of the glycolytic flux to the pentose phosphate pathway, increasing the amount of NADPH synthesized
